4-hydroxytryptamine (cpd33232) in ModelSEED biochemistry

formula C10H13N2O, charge 1, mass 177.225; SMILES [NH3+]CCc1c[nH]c2cccc(O)c12; InChIKey FKIRTWDHOWAQGX-UHFFFAOYSA-O

Synonyms: 2-(4-hydroxy-1H-indol-3-yl)ethanaminium

MetaCyc CPD-20575; ChEBI 139069

Formed in:
- H+ + 4-hydroxy-L-tryptophan => CO2 + 4-hydroxytryptamine (rxn44160)
- O2 + Tryptamine + Reduced flavin <=> H2O + H+ + Flavin + 4-hydroxytryptamine (rxn45712, EC 1.14.99.59)
- O2 + 2 H+ + Tryptamine + Donor-H2 <=> H2O + Sulfur-Acceptors + 4-hydroxytryptamine (rxn49017)
Consumed in:
- ATP + 4-hydroxytryptamine <=> ADP + H+ + 4-hydoxytryptamine 4-phosphate (rxn44986, EC 2.7.1.222)